Depolymerization of the Nuclear Lamina

Organism: Homo sapiens
Source: Reactome R-HSA-4419969

The nuclear envelope breakdown in mitotic prophase involves depolymerization of lamin filaments, the main constituents of the nuclear lamina. The nuclear lamina is located at the nuclear face of the inner nuclear membrane and plays and important role in the structure and function of the nuclear envelope (reviewed by Burke and Stewart 2012). Depolymerization of lamin filaments, which consist of lamin homodimers associated through electrostatic interactions in head-to-tail molecular strings, is triggered by phosphorylation of lamins. While CDK1 phosphorylates the N-termini of lamins (Heald and McKeon 1990, Peter et al. 1990, Ward and Kirschner 1990, Mall et al. 2012), PKCs (PRKCA and PRKCB) phosphorylate the C-termini of lamins (Hocevar et al. 1993, Goss et al. 1994, Mall et al. 2012). PKCs are activated by lipid-mediated signaling, where lipins, activated by CTDNEP1:CNEP1R1 serine/threonine protein phosphatase complex, catalyze the formation of DAG (Gorjanacz et al. 2009, Golden et al. 2009, Wu et al. 2011, Han et al. 2012, Mall et al. 2012).
Evidence (PubMed): 8463284, 2188731, 19494126, 22986494, 21413788, 8034666, 23212477, 22134922, 2344612, 19494125, 2188730

Part of: Nuclear Envelope Breakdown

Steps in order:

1. CDK1 phosphorylates LPIN
Reaction: LPIN [nuclear envelope] + ATP [nucleoplasm] => ADP [nucleoplasm] + p-S106-LPIN [nucleoplasm]
Catalyst: CCNB1:p-T161-CDK1 [nucleoplasm], cyclin-dependent protein serine/threonine kinase activity (EC 2.7.11.22)
Lipins (LPIN1, LPIN2, LPIN3) possess several proline-directed phosphorylation sites that can be phosphorylated by CDK1 (Grimsey et al. 2008), including S106. Serine S106 in lipins is a preferred target for dephosphorylation by the evolutionarilly conserved CTDNEP1:CNEP1R1 complex (ortholog of yeast NEM1:SPO7 complex). Lipin phosphorylation regulates lipin localization, with phosphorylated lipins being soluble and dephosphorylated lipins being membrane-bound. The yeast ortholog of CDK1, CDC28, as well as human CDK1 can phosphorylate yeast lipin PAH1, inducing its dissociation from the nuclear envelope and endoplasmic reticulum membrane (Choi et al. 2011).
Where:
  LPIN = any of LPIN1, LPIN2, LPIN3
  p-S106-LPIN = any of p-S106-LPIN1, p-S106-LPIN2, p-S106-LPIN3
  p-S106-LPIN1: with O-phospho-L-serine at 106
  p-S106-LPIN2: with O-phospho-L-serine at 106
  p-S106-LPIN3: with O-phospho-L-serine at 106
  CCNB1:p-T161-CDK1 = complex of CCNB1, p-T161-CDK1
  p-T161-CDK1: with O-phospho-L-threonine at 161
Evidence (PubMed): 20876142, 18694939, 21081492
Follows, from another pathway: Dephosphorylation of nuclear Cyclin B1:phospho-Cdc2 (Thr 14, Tyr15) complexes by Cdc25 phosphatases (in Cyclin A/B1/B2 associated events during G2/M transition)
Leads to: step 2

2. CTDNEP1:CNEP1R1 dephosphorylates LPIN
Reaction: p-S106-LPIN [nucleoplasm] + H2O [nucleoplasm] => LPIN [nuclear envelope] + Pi [nucleoplasm]
Catalyst: CTDNEP1:CNEP1R1 [nuclear envelope], protein serine/threonine phosphatase activity (active unit: CTDNEP1) (EC 3.1.3.16)
CTDNEP1:CNEP1R1 serine/threonine protein phosphatase complex consists of the catalytic subunit CTDNEP1 (Dullard) and the regulatory subunit CNEP1R1 (TMEM188) and is evolutionarily conserved from yeast to mammals (Kim et al. 2007, Han et al. 2012). CTDNEP1:CNEP1R1 and its yeast counterpart NEM1:SPO7 localize to the nuclear envelope and the endoplasmic reticulum membrane. CTDNEP1:CNEP1R1 dephosphorylates lipins (LPIN1, LPIN2 and LPIN3), which act as phosphatidate phosphatases, dephosphorylating phosphatidate (PA) and converting it to diacylglycerol (DAG). The yeast NEM1:SPO7 complex dephosphorylates yeast lipin orthologue PAH1 (SMP2, PAP1). CTDNEP1:CNEP1R1 shows a preference for the phosphorylated serine S106 of lipins. S106 phosphorylation is insulin-induced, and could be mediated by CDK1, as it is proline-directed (Wu et al. 2011). CDC28, a yeast homolog of CDK1, was shown to phosphorylate PAH1, while NEM1:SPO7 removes CDC28-introduced phosphate groups. Lipin phosphorylation regulates lipin localization, with phosphorylated lipins being soluble and dephosphorylated lipins being membrane-bound (Grimsey et al. 2008, Choi et al. 2011). The association of lipins with the nuclear envelope brings lipins in proximity to its substrate, PA, thereby enabling lipin catalytic activity (Karanasios et al. 2010). Catalytic activity of PAH1 regulates the morphology and dynamics of endoplasmic reticulum and nuclear membranes in yeast. In C. elegans and in human cell lines, lipin catalytic activity is needed for mitotic progression as it facilitates depolymerization of the nuclear lamina and nuclear envelope breakdown (Santos-Rosa et al. 2005, Kim et al. 2007, Gorjanacz et al. 2009, Golden et al. 2009, Choi et al. 2011, Mall et al. 2012).
Where:
  CTDNEP1:CNEP1R1 = complex of CTDNEP1, CNEP1R1
Evidence (PubMed): 15889145, 20876142, 17420445, 19494126, 18694939, 22986494, 21413788, 22134922, 19494125, 21081492
Leads to: step 3

3. LPIN catalyzes conversion of phosphatidic acid to diacylglycerol
Reaction: Phosphatidic acid [nuclear envelope] + H2O [nucleoplasm] => Pi [nucleoplasm] + DAG [nuclear envelope]
Catalyst: LPIN [nuclear envelope], phosphatidate phosphatase activity (EC 3.1.3.4)
Lipin proteins LPIN1, 2, and 3, associated with the nuclear envelope, can each catalyze the hydrolysis of phosphatidate to yield 1,2-diacyl-glycerol and orthophosphate. The activities of LPIN1 and LPIN2 have been established experimentally (Grimsey et al. 2008); that of LPIN3 is inferred from its structural similarities both to its human paralogues and to its mouse ortholog (Donkor et al. 2007).
Where:
  Phosphatidic acid = 1,2-diacyl-sn-glycerol 3-phosphate(2-)
  DAG = 1,2-diacyl-sn-glycerol
Evidence (PubMed): 17158099, 18694939
Leads to: step 4

4. DAG and Ca+2 bind to PKC and tether it to membrane
Reaction: Ca2+ [nucleoplasm] + p-PKCA, p-PKCB [nucleoplasm] + DAG [nuclear envelope] => DAG:active PKC:Ca+2 [nuclear envelope]
PKC contains an N-terminal C2 like domain, a pseudosubstrate (PS), DAG binding (C1) domain and a C-terminal kinase domain. The PS sequence resembles an ideal substrate with the exception that it contains an alanine residue instead of a substrate serine residue, is bound to the kinase domain in the resting state. As a result, PKC is maintained in a closed inactive state, which is inaccessible to cellular substrates (Colon-Gonzalez & Kazanietz 2006). Diacylglycerol (DAG) produced by activated lipins (LPIN1, LPIN2, LPIN3) leads to the activation of PKC (PRKCA and PRKCB) and their translocation from the nucleoplasm to the nuclear envelope where they can phosphorylate lamins (Mall et al. 2012). PKCs are tethered to the membrane through DAG binding to the C1 domain and this confers a high-affinity interaction between PKC and the membrane. This leads to a massive conformational change that releases the PS domain from the catalytic site and the system becomes both competent and accessible (Colon-Gonzalez & Kazanietz 2006).
Where:
  p-PKCA, p-PKCB = any of p-T500,T642,S661-PRKCB, p-T497,T638,S657-PRKCA
  p-T500,T642,S661-PRKCB: with O-phospho-L-threonine at 500, O-phospho-L-serine at 661, O-phospho-L-threonine at 642
  p-T497,T638,S657-PRKCA: with O-phospho-L-threonine at 497, O-phospho-L-threonine at 638, O-phospho-L-serine at 657
  DAG:active PKC:Ca+2 = complex of Ca2+, p-PKCA, p-PKCB, DAG
Evidence (PubMed): 16861033, 22986494
Follows, from another pathway: PKC autophosphorylates (in VEGFR2 mediated cell proliferation)
Leads to: step 5

5. Depolymerization of lamin filaments after PKC-mediated phosphorylation
Reaction: EMD/TMPO/LEMD3/LEMD2:Lamin filaments [nuclear envelope] + ATP [nucleoplasm] => ADP [nucleoplasm] + EMD/ TMPO/ LEMD3/ LEMD2 [nuclear envelope] + p-S395-Lamin dimers [nucleoplasm]
Catalyst: DAG:active PKC:Ca+2 [nuclear envelope], calcium,diacylglycerol-dependent serine/threonine kinase activity (active unit: p-PKCA, p-PKCB) (EC 2.7.11.13)
Protein kinase C (PRKCA and PRKCB), activated by lipin-generated diacylglycerol (DAG), phosphorylates C-terminal tails of lamins (serine S395 in lamins A, B and C, and also serine S405 of lamin B), leading to depolymerization of lamin filaments (Hocevar et al. 1993, Goss et al. 1994, Mall et al. 2012).
Where:
  EMD/TMPO/LEMD3/LEMD2:Lamin filaments = complex of EMD/ TMPO/ LEMD3/ LEMD2, Lamin filaments
  EMD/ TMPO/ LEMD3/ LEMD2 = any of EMD, TMPO-1, LEMD3(1-911), LEMD2
  p-S395-Lamin dimers = any of 2xp-S395-LMNA-1, 2xp-S395-LMNA-2, 2xp-S395, S405-LMNAB1
  2xp-S395-LMNA-1 = complex of 2 p-S395-LMNA-1
  p-S395-LMNA-1: with O-phospho-L-serine at 395
  2xp-S395-LMNA-2 = complex of 2 p-S395-LMNA-2
  p-S395-LMNA-2: with O-phospho-L-serine at 395
  2xp-S395, S405-LMNAB1 = complex of 2 p-S395, S405-LMNB1
  p-S395, S405-LMNB1: with O-phospho-L-serine at 395, O-phospho-L-serine at 405
Evidence (PubMed): 8463284, 22986494, 8034666
Follows, from another pathway: VRK1/VRK2 phosphorylate BANF1 (in Nuclear Envelope Breakdown)
Leads to: step 6

6. CDK1 phosphorylates lamins and facilitates depolymerization of lamin filaments
Reaction: p-S395-Lamin dimers + ATP => ADP + p-S22/23, S395-Lamin dimers
Compartment: nucleoplasm
Catalyst: CCNB1:p-T161-CDK1, cyclin-dependent protein serine/threonine kinase activity (EC 2.7.11.22)
Phosphorylation of the N-termini of lamins by CDK1 (serine S23 of lamin B, serin S22 of lamin A and C) probably happens consequentially with phosphorylation of C-termini of lamins by PKC, and contributes to the depolymerization of lamin filaments and solubilization of the nuclear lamina (Ward and Kirschner 1990, Peter et al. 1990, Heald and McKeon 1990, Mall et al. 2012).
Where:
  p-S22/23, S395-Lamin dimers = any of 2xp-S22, S395-LMNA-1, 2xp-S22, S395-LMNA-2, 2xp-S23, S395, S405-LMNAB1
  2xp-S22, S395-LMNA-1 = complex of 2 p-S22, S395-LMNA-1
  p-S22, S395-LMNA-1: with O-phospho-L-serine at 22, O-phospho-L-serine at 395
  2xp-S22, S395-LMNA-2 = complex of 2 p-S22, S395-LMNA-2
  p-S22, S395-LMNA-2: with O-phospho-L-serine at 22, O-phospho-L-serine at 395
  2xp-S23, S395, S405-LMNAB1 = complex of 2 p-S23, S395, S405-LMNB1
  p-S23, S395, S405-LMNB1: with O-phospho-L-serine at 23, O-phospho-L-serine at 395, O-phospho-L-serine at 405
Evidence (PubMed): 2188731, 22986494, 2344612, 2188730

Participating genes (15): CCNB1, CDK1, CNEP1R1, CTDNEP1, EMD, LEMD2, LEMD3, LMNA, LMNB1, LPIN1, LPIN2, LPIN3, PRKCA, PRKCB, TMPO